Caption: Nrf2-Keap1 pathway under oxidative stress
Paper: Food-Derived Phytochemicals: Multicultural Approaches to Oxidative Stress and Immune Response. Eiger Gliozheni, et al. Int J Mol Sci. 2025 Aug;26(15). PMC12347654, F2
Pathway figure: Food-Derived Phytochemicals: Multicultural Approaches to Oxidative Stress and Immune Response
